# phosphoribosylglycinamide formyltransferase 1
EC 2.1.2.2
Class: Transferases > Transferring one-carbon groups > Hydroxymethyl-, formyl- and related transferases
Systematic name: 10-formyltetrahydrofolate:5'-phosphoribosylglycinamide N-formyltransferase
Also called: 2-amino-N-ribosylacetamide 5'-phosphate transformylase; GAR formyltransferase; GAR transformylase; glycinamide ribonucleotide transformylase; GAR TFase; 5,10-methenyltetrahydrofolate:2-amino-N-ribosylacetamide ribonucleotide transformylase; purN (gene name); ADE8 (gene name); GART (gene name); 5'-phosphoribosylglycinamide transformylase; phosphoribosylglycinamide formyltransferase (ambiguous)

Reaction
10-formyltetrahydrofolate + N1-(5-phospho-D-ribosyl)glycinamide = tetrahydrofolate + N2-formyl-N1-(5-phospho-D-ribosyl)glycinamide

Reactions in KEGG
5'-Phosphoribosylglycinamide + 5,10-Methenyltetrahydrofolate + H2O <=> 5'-Phosphoribosyl-N-formylglycinamide + Tetrahydrofolate (R04326)
10-Formyltetrahydrofolate + 5'-Phosphoribosylglycinamide <=> Tetrahydrofolate + 5'-Phosphoribosyl-N-formylglycinamide (R04325)

Substrates
10-formyltetrahydrofolate; N1-(5-phospho-D-ribosyl)glycinamide

Products
tetrahydrofolate; N2-formyl-N1-(5-phospho-D-ribosyl)glycinamide

Pathways
Purine metabolism (map00230)
One carbon pool by folate (map00670)
Metabolic pathways (map01100)
Biosynthesis of secondary metabolites (map01110)

Comment
Two enzymes are known to catalyse the third step in de novo purine biosynthesis. This enzyme utilizes 10-formyltetrahydrofolate as the formyl donor, while the other enzyme, EC 6.3.1.21, phosphoribosylglycinamide formyltransferase 2, utilizes formate. In vertebrates this activity is catalysed by a trifunctional enzyme that also catalyses the activities of EC 6.3.4.13, phosphoribosylamine---glycine ligase and EC 6.3.3.1, phosphoribosylformylglycinamidine cyclo-ligase.

Orthologs
phosphoribosylglycinamide formyltransferase (K00601): budding yeast ADE8; Arabidopsis AT1G31220
phosphoribosylglycinamide/phosphoribosylaminoimidazolecarboxamide formyltransferase (purNH, K01492)
phosphoribosylglycinamide formyltransferase 1 (purN, K11175): E. coli purN
phosphoribosylamine--glycine ligase / phosphoribosylglycinamide formyltransferase / phosphoribosylformylglycinamidine cyclo-ligase (GART, K11787): human GART

History
EC 2.1.2.2 created 1961, modified 2000, modified 2021

References
HARTMAN SC and BUCHANAN JM. Biosynthesis of the purines. XXVI. The identification of the formyl donors of the transformylation reactions. J Biol Chem 234:1812-6 (1959) PMID:13672969
Smith GK et al. L(-)-10-Formyltetrahydrofolate is the cofactor for glycinamide ribonucleotide transformylase from chicken liver. Biochemistry 20:4034-6 (1981) PMID:7284307
WARREN L and BUCHANAN JM. Biosynthesis of the purines. XIX. 2-Amino-N-ribosylacetamide 5'-phosphate (glycinamide ribotide) transformylase. J Biol Chem 229:613-26 (1957) PMID:13502326
Schild D et al. Cloning of three human multifunctional de novo purine biosynthetic genes by functional complementation of yeast mutations. Proc Natl Acad Sci U S A 87:2916-20 (1990) PMID:2183217
Zhang Y et al. Crystal structures of human GAR Tfase at low and high pH and with substrate beta-GAR. Biochemistry 41:14206-15 (2002) PMID:12450384
